alginate biosynthesis II (bacterial)

Source: MetaCyc pathway diagram

Processes:
1. 2 NAD+ + H2O + GDP-α-D-mannose => 2 NADH + 3 H+ + GDP-α-D-mannuronate
   catalysed by: 0164_0053 (inhibited by p-chloromercuribenzoate, Cu2+); AlgD; GDP-mannose dehydrogenase
2. GDP-α-D-mannuronate => GDP + H+ + mannuronan
   catalysed by: mannuronosyl transferase (PA3541, PA3542) (needs or is activated by c-di-GMP); mannuronosyl transferase
3. mannuronan => mannuronan [outer membrane-bounded periplasmic space]
   catalysed by: alginate periplasmic scaffold (AlgL, AlgE, AlgX, AlgG, AlgK)
4. mannuronan [outer membrane-bounded periplasmic space] => alginate [outer membrane-bounded periplasmic space]
   catalysed by: mannuronan C5 epimerase; Epi; AlgG
5. an acetylated acetyl acceptor donor => an acetylated acetyl acceptor donor [outer membrane-bounded periplasmic space]
   catalysed by: AlgI
6. acetylated alginate [outer membrane-bounded periplasmic space] => acetylated alginate [extracellular region]
   catalysed by: AlgE [cell outer membrane]
7. an acetylated acetyl acceptor donor + alginate => acetylated alginate + a non-acetylated acetyl acceptor donor
   catalysed by: alginate O-acetylase complex (AlgJ, AlgF, AlgX)

Identifier: PWY-6082
